# oncostatin M (OSM)
Organism: Homo sapiens

Receptors in cell-cell communication lists:
OSMR (Oncostatin-M-specific receptor subunit beta): listed by Kirouac 2010